A human disease entry

## Genes
* (RTS1) ANAPC1 (anaphase promoting complex subunit 1)
* (RTS2) RECQL4 (RecQ like helicase 4)
* (RTS3) CRIPT (CXXC repeat containing interactor of PDZ3 domain)
* (RTS4) DNA2 (DNA replication helicase/nuclease 2)

## Pathways
* Cell cycle (hsa04110)

## Networks
* DNA replication (nt06509)
* Chromosome cohesion and segregation (nt06512)

This disease is Rothmund-Thomson syndrome.
KEGG disease H01734
Category: Congenital malformation

Rothmund-Thomson syndrome (RTS) is a rare autosomal recessive disorder characterized by poikiloderma, sparse hair, short stature, and skeletal anomalies. RTS type 1 is associated with juvenile cataracts. Mutations in ANAPC1, encoding a subunit of the anaphase-promoting complex, cause RTS1. RTS type 2, which is defined by the presence of bi-allelic mutations in RECQL4, is characterized by increased cancer susceptibility. RECQL4 is shown to be important protein for DNA replication, repair, and telomere maintenance.

## Parent group
* Defects in RecQ helicases

## Classification
* Human diseases in ICD-11 classification > 20 Developmental anomalies > Multiple developmental anomalies or syndromes > LD2B  Syndromes with premature ageing appearance as a major feature
* Pathway-based classification of diseases > Replication, repair and transcription > nt06509  DNA replication
* Pathway-based classification of diseases > Cellular processes > nt06512  Chromosome cohesion and segregation

## Cross-references
* ICD-11: LD2B
* MeSH: D011038
* OMIM: 618625 268400 615789 620819

## References
* Wang LL and Plon SE. Rothmund-Thomson Syndrome. GeneReviews (1993)
* Ajeawung NF et al. Mutations in ANAPC1, Encoding a Scaffold Subunit of the Anaphase-Promoting Complex, Cause Rothmund-Thomson Syndrome Type 1. Am J Hum Genet 105:625-630 (2019) PMID:31303264 [RTS1]
* Ferrarelli LK et al. The RECQL4 protein, deficient in Rothmund-Thomson syndrome is active on telomeric D-loops containing DNA metabolism blocking lesions. DNA Repair (Amst) 12:518-28 (2013) PMID:23683351 [RTS2]
* Shaheen R et al. Genomic analysis of primordial dwarfism reveals novel disease genes. Genome Res 24:291-9 (2014) PMID:24389050 [RTS3]
* Di Lazzaro Filho R et al. Biallelic variants in DNA2 cause poikiloderma with congenital cataracts and severe growth failure reminiscent of Rothmund-Thomson syndrome. J Med Genet 60:1127-1132 (2023) PMID:37055165 [RTS4]
